Relations of Homo sapiens Leukotriene C5 in Recon X, through Pathway Commons
These relations were computed from reaction records, so a cited paper may support only one of the underlying steps.

Leukotriene C5 is produced from L-glutamate(1-) [PMID 6096400, 6330066]; Leukotriene D5 [PMID 6096400, 6330066]; glutathionate(1-) [PMID 6096400, 6330066].
Leukotriene C5 is used to produce L-glutamate(1-) [PMID 6096400, 6330066]; Leukotriene D5 [PMID 6096400, 6330066]; glutathionate(1-) [PMID 6096400, 6330066].